MNXR171296: reaction in the MetaNetX namespace

Reaction: H(+) + D-maltobionate = D-maltobiono-1,5-lactone + H2O
Mass and charge balanced.
Compounds:
- H(+) (MNXM1; mnx:PROTON), H, charge 1, SMILES [H+]
- D-maltobionate (MNXM746950; chebi:143067), C12H21O12, charge -1, SMILES O=C([O-])[C@H](O)[C@@H](O)[C@H](O[C@H]1O[C@H](CO)[C@@H](O)[C@H](O)[C@H]1O)[C@H](O)CO
- D-maltobiono-1,5-lactone (MNXM746938; chebi:143029), C12H20O11, charge 0, SMILES O=C1O[C@H](CO)[C@@H](O[C@H]2O[C@H](CO)[C@@H](O)[C@H](O)[C@H]2O)[C@H](O)[C@H]1O
- H2O (WATER; mnx:WATER), H2O, charge 0, SMILES [H]O[H]

The same reaction in each source database:
- Rhea 59348: D-maltobiono-1,5-lactone + H2O = D-maltobionate + H(+)
